TRHR (thyrotropin-releasing hormone receptor)
Signalling relations curated in SPIKE. Organism: Homo sapiens.

- Member of: Rhodopsin-delta (family)